A KEGG ortholog group

Reactions catalysed
* 3alpha,7alpha-Dihydroxy-5beta-cholestanoyl-CoA + FAD <=> (24E)-3alpha,7alpha-Dihydroxy-5beta-cholest-24-enoyl-CoA + FADH2 (R04547)
* 3alpha,7alpha,12alpha-Trihydroxy-5beta-cholestanoyl-CoA + FAD <=> (24E)-3alpha,7alpha,12alpha-Trihydroxy-5beta-cholest-24-enoyl-CoA + FADH2 (R04592)

Functional classification
* KEGG Orthology (KO) > Not Included in Pathway or Brite > Unclassified: metabolism > Enzymes with EC numbers

The ortholog described above: acyl-ACP dehydrogenase
KEGG ortholog K00257
Symbol: mbtN, fadE14
EC: 1.3.99.-

Genes in model organisms
* Mycobacterium tuberculosis H37Rv: mbtN

Cross-references
* COG: COG1960

References
* Chai AF et al. A covalent adduct of MbtN, an acyl-ACP dehydrogenase from Mycobacterium tuberculosis, reveals an unusual acyl-binding pocket. Acta Crystallogr D Biol Crystallogr 71:862-72 (2015) PMID:25849397
